lactisole
Homo sapiens, Comparative Toxicogenomics Database, MeSH C495512

Lactisole binds to protein:
- TAS1R3 (PMID 17935609)

Interactions in context:
- lactisole results in decreased activity of [TAS1R1 protein binds to TAS1R3 protein] (PMID 15353592)
- lactisole binds to [TAS1R2 protein binds to TAS1R3 protein] (PMID 17168764)
- lactisole inhibits the reaction [Aspartame results in increased activity of [TAS1R3 protein binds to TAS1R2 protein]] (PMID 17935609)
- lactisole inhibits the reaction [Cyclamates results in increased activity of [TAS1R3 protein binds to TAS1R2 protein]] (PMID 17935609)
- lactisole inhibits the reaction [neohesperidin dihydrochalcone results in increased activity of [TAS1R3 protein binds to TAS1R2 protein]] (PMID 17935609)
